Adck2 (MGI:MGI:1889336)
GO-CAM causal activity model. Organism: Mus musculus.

Annotated activities:
- Adck2 has no recorded biological process [GO_REF:0000015]
- Adck2 has no recorded molecular function [GO_REF:0000015]
Other statements:
- Adck2 (located in mitochondrion) [PMID 18614015]